Oxaloacetate (cpd00032) in ModelSEED biochemistry

formula C4H2O5, charge -2, mass 130.0; SMILES O=C([O-])CC(=O)C(=O)[O-]; InChIKey KHPXUQMNIQBQEV-UHFFFAOYSA-L

Synonyms: (2Z)-2-hydroxybut-2-enedioate; 2-Oxobutanedioic acid; 2-Oxosuccinic acid; 2-oxobutanedioate; Oxalacetic acid; Oxaloacetic acid; Oxosuccinic acid; hydroxyfumarate

KEGG C00036; MetaCyc OXALACETIC_ACID; ChEBI 16452, 17479; BiGG oaa

Formed in:
- Tartrate => H2O + Oxaloacetate (rxn00245, EC 4.2.1.32)
- NAD + L-Malate <=> NADH + Oxaloacetate + H+ (rxn00248, EC 1.1.1.299, 1.1.1.37)
- NADP + L-Malate <=> NADPH + Oxaloacetate + H+ (rxn00249, EC 1.1.1.299, 1.1.1.82)
- ATP + Pyruvate + H2CO3 <=> ADP + Phosphate + Oxaloacetate + H+ (rxn00250, EC 6.4.1.1)
- H2O + CO2 + Phosphoenolpyruvate => Phosphate + Oxaloacetate + H+ (rxn00251, EC 4.1.1.31)
- erythro-3-Hydroxy-L-aspartate => NH3 + Oxaloacetate (rxn00253, EC 4.3.1.20)
- H2O + 2-Oxosuccinamate => NH3 + Oxaloacetate (rxn00254, EC 3.5.1.-, 3.5.1.3)
- 4-Carboxy-4-hydroxy-2-oxoadipate <=> Pyruvate + Oxaloacetate (rxn00255, EC 4.1.3.17)
- CoA + H+ + Citrate <=> H2O + Acetyl-CoA + Oxaloacetate (rxn00256, EC 2.3.3.1, 2.3.3.16)
- ATP + CoA + Citrate <=> ADP + Phosphate + Acetyl-CoA + Oxaloacetate (rxn00257, EC 2.3.3.8)
- Pyruvate + Malonyl-CoA <=> Acetyl-CoA + Oxaloacetate (rxn00258, EC 2.1.3.1)
- (3S)-Citryl-CoA <=> Acetyl-CoA + Oxaloacetate (rxn00259, EC 4.1.3.34)
- 2-Oxoglutarate + L-Aspartate <=> L-Glutamate + Oxaloacetate (rxn00260, EC 2.6.1.1)
- 2 O2 + 3 H+ + 5-(2'-Carboxyethyl)-4,6-dihydroxypicolinate => NH3 + 2-Oxoglutarate + Oxaloacetate (rxn00261, EC 1.13.11.-)
- H2O + O2 + L-Aspartate => NH3 + H2O2 + Oxaloacetate (rxn00262, EC 1.4.3.16, 1.4.3.2)
- H2O + O2 + D-Aspartate => NH3 + H2O2 + Oxaloacetate (rxn00263, EC 1.4.3.1, 1.4.3.15)
- O2 + L-Malate => H2O2 + Oxaloacetate (rxn00264, EC 1.1.3.3)
- Citrate <=> Acetate + Oxaloacetate (rxn00265, EC 4.1.3.6)
- 3-Oxalomalate <=> Oxaloacetate + Glyoxalate (rxn00334, EC 4.1.3.13)
- L-Aspartate + Phenylpyruvate <=> Oxaloacetate + L-Phenylalanine (rxn00494, EC 2.6.1.70)
- Pyruvate + D-methylmalonyl-CoA <=> Oxaloacetate + Propionyl-CoA (rxn00678, EC 2.1.3.1)
- CoA + H+ + 2-Methylcitrate <=> H2O + Oxaloacetate + Propionyl-CoA (rxn00679, EC 2.3.3.5, 4.1.3.31)
- H2O + Oxaloacetate 4-methyl ester <=> Oxaloacetate + H+ + Methanol (rxn00845, EC 3.1.1.44)
- CoA + H+ + (2S,3S)-2-Hydroxytridecane-1,2,3-tricarboxylate <=> H2O + Oxaloacetate + Lauroyl-CoA (rxn02652, EC 2.3.3.2)
- D-Aspartate + 4-Hydroxy-2-oxoglutarate <=> Oxaloacetate + 4-Hydroxy-L-glutamate (rxn03426, EC 2.6.1.21)
- L-threo-3-Hydroxyaspartate => NH3 + Oxaloacetate (rxn04011, EC 4.3.1.16)
- H2O + NAD + L-Aspartate <=> NADH + NH3 + Oxaloacetate + H+ (rxn04952, EC 1.4.1.21)
- H2O + NADP + L-Aspartate <=> NADPH + NH3 + Oxaloacetate + H+ (rxn04953, EC 1.4.1.21)
- L-Malate + A <=> Oxaloacetate + AH2 (rxn05815, EC 1.1.5.4)
- L-Malate + Ubiquinone-8 => Oxaloacetate + Ubiquinol-8 (rxn08900, EC 1.1.5.4, 1.1.99.16)
- L-Malate + Menaquinone 8 <=> Oxaloacetate + Menaquinol 8 (rxn08901, EC 1.1.99.16)
- Oxaloacetate [inside] + H+ [inside] <=> Oxaloacetate [outside] + H+ [outside] (rxn09733)
- Oxaloacetate [inside] + L-Malate [outside] <=> Oxaloacetate [outside] + L-Malate [inside] (rxn09836)
- L-Aspartate + 4-methylthio 2-oxobutyrate <=> Oxaloacetate + L-Methionine (rxn09950)
- 3 O2 + Pimelate => 2 H2O + Pyruvate + Oxaloacetate + H+ (rxn10008)
- L-Malate + Menaquinone6 <=> Oxaloacetate + Menaquinol6 (rxn10985, EC 1.1.99.16)
- H2O + ATP + CO2 + Pyruvate <=> ADP + Phosphate + Oxaloacetate + 2 H+ (rxn11274)
- L-Malate + Q <=> Oxaloacetate + QH2 (rxn12196)
- 4-oxalcitromalate <=> Pyruvate + Oxaloacetate (rxn12707, EC 4.1.3.17)
- Oxaloacetate [inside] <=> Oxaloacetate [outside] (rxn13365)
- L-Malate + Q <=> Oxaloacetate + Ubiquinol-8 (rxn13852)
- L-Aspartate + 2-Oxo acid <=> Oxaloacetate + alpha-Amino acid (rxn14151, EC 2.6.1.-)
- (S,S)-Tartaric acid => H2O + Oxaloacetate (rxn15040, EC 4.2.1.81)
- threo-3-Hydroxy-D-aspartate => NH3 + Oxaloacetate (rxn16527, EC 4.3.1.27)
- H2O + L-Aspartate + NAD-P-OR-NOP <=> NH3 + Oxaloacetate + H+ + NADH-P-OR-NOP (rxn17240, EC 1.4.1.21)
- Citrate-Lyase-Citryl-Forms <=> Oxaloacetate + CITRATE-LYASE (rxn19315, EC 4.1.3.34)
- L-Malate + Quinones <=> Oxaloacetate + Reduced-Quinones (rxn20069, EC 1.1.5.4)
- Phosphoenolpyruvate + H2CO3 => Phosphate + Oxaloacetate (rxn20508, EC 4.1.1.31)
- L-Malate + NAD-P-OR-NOP <=> Oxaloacetate + H+ + NADH-P-OR-NOP (rxn21133, EC 1.1.1.299)
- H2O + Iminoaspartate => NH3 + Oxaloacetate (rxn25829)
- L-Malate + Menaquinones <=> Oxaloacetate + Menaquinols (rxn27006, EC 1.1.5.4)
- L-Malate + Acceptor <=> Oxaloacetate + Donor-H2 (rxn27977, EC 1.1.99.16)
- L-Malate => Oxaloacetate + 2 H+ (rxn28275, EC 1.1.1.39)
- CO2 + Phosphoenolpyruvate => Phosphate + Oxaloacetate (rxn30745)
- Oxaloacetate [outside] + H+ [inside] + Citrate [inside] <=> Oxaloacetate [inside] + H+ [outside] + Citrate [outside] (rxn34088)
- 2-Oxoglutarate [outside] + Oxaloacetate [inside] <=> 2-Oxoglutarate [inside] + Oxaloacetate [outside] (rxn34517)
- Oxaloacetate [inside] + Citrate [outside] <=> Oxaloacetate [outside] + Citrate [inside] (rxn34518)
- Oxaloacetate [inside] + Isocitrate [outside] <=> Oxaloacetate [outside] + Isocitrate [inside] (rxn34519)
- L-Malate + Vitamin K1 <=> Oxaloacetate + Phytonadiol (rxn36757, EC 1.1.5.4)
- L-Malate + p-Benzosemiquinone <=> Oxaloacetate + H+ + Quinol (rxn36758, EC 1.1.5.4)
- L-Malate + 2-Demethylmenaquinone 8 <=> Oxaloacetate + 2-Demethylmenaquinol 8 (rxn36759, EC 1.1.5.4)
- L-Malate + Demethylphylloquinone <=> Oxaloacetate + 3-phytyl-1,4-naphtoquinol (rxn36760, EC 1.1.5.4)
- L-Malate + Ubiquinone-9 => Oxaloacetate + ubiquinol(9) (rxn36761, EC 1.1.5.4)
- L-Malate + Ubidecarenone => Oxaloacetate + ubiquinol(10) (rxn36762, EC 1.1.5.4)
- 2 H+ + L-Malate + Plastoquinone A <=> Oxaloacetate + plastoquinol A (rxn37602, EC 1.1.5.4)
- L-Malate + Ubiquinone-8 <=> Oxaloacetate + ubiquinol(8) (rxn37603, EC 1.1.5.4)
- L-Malate + C15602 <=> Oxaloacetate + p-Hydroquinone (rxn39263)
- D-Aspartate + D-4-Hydroxy-2-oxoglutarate <=> Oxaloacetate + L-erythro-4-Hydroxyglutamate (rxn39478)
- Citrate-Lyase-Citryl-Form <=> Oxaloacetate + CITRATE-LYASE (rxn41880)
- L-Malate + ETR-Quinones <=> Oxaloacetate + ETR-Quinols (rxn48263)
- L-Aspartate + 5-Guanidino-3-methyl-2-oxopentanoate <=> Oxaloacetate + 3-methylarginine (rxn48311)
- L-Malate + a menaquinone <=> Oxaloacetate + a menaquinol (rxn49927)
- L-Malate + a_quinone <=> Oxaloacetate + a quinol (rxn52199)
- D-Malate + Sulfur-Acceptors <=> Oxaloacetate + 2 H+ + Donor-H2 (rxn56320)
- NADH + O2 + H+ + N-acetyl-S-(2-succino)-L-cysteine => H2O + NAD + Oxaloacetate + Acetylcysteine (rxn57515)
- L-Malate [inside] + ETR-Quinones [outside] <=> Oxaloacetate [inside] + ETR-Quinols [outside] (rxn58723)
- L-Malate [inside] + MK-9 [outside] <=> Oxaloacetate [inside] + MKH2-9 [outside] (rxn58829)
Consumed in:
- Oxaloacetate + H+ => CO2 + Pyruvate (rxn00162, EC 1.1.1.38, 1.1.1.40)
- H2O + Oxaloacetate => Acetate + H+ + Oxalate (rxn00244, EC 3.7.1.1)
- ATP + Oxaloacetate <=> ADP + CO2 + Phosphoenolpyruvate (rxn00247, EC 4.1.1.49)
- PPi + Oxaloacetate <=> Phosphate + CO2 + Phosphoenolpyruvate (rxn00252, EC 4.1.1.38)
- Oxaloacetate <=> enol-Oxaloacetate (rxn00266, EC 5.3.2.2)
- Oxaloacetate + Glycine <=> Glyoxalate + L-Aspartate (rxn00276, EC 2.6.1.35)
- Oxaloacetate + L-Alanine <=> Pyruvate + L-Aspartate (rxn00282, EC 2.6.1.12)
- Oxaloacetate + GTP <=> CO2 + GDP + Phosphoenolpyruvate (rxn00305, EC 4.1.1.32)
- Oxaloacetate + ITP <=> CO2 + Phosphoenolpyruvate + IDP (rxn00519, EC 4.1.1.32)
- Oxaloacetate + FADH2 => FAD + L-Malate (rxn00935, EC 1.1.5.4)
- Oxaloacetate + L-Lactate <=> Pyruvate + L-Malate (rxn01054, EC 1.1.99.7)
- Oxaloacetate + PM <=> L-Aspartate + Pyridoxal (rxn01254, EC 2.6.1.31)
- Oxaloacetate + Pretyrosine <=> L-Aspartate + Prephenate (rxn01270, EC 2.6.1.57, 2.6.1.78)
- H2O + Oxaloacetate + Propionyl-CoA <=> CoA + H+ + Methyl-Citrate (rxn13489)
- H2O + Oxaloacetate + Propionyl-CoA <=> CoA + H+ + (2S,3S)-2-hydroxybutane-1,2,3-tricarboxylate (rxn17392, EC 2.3.3.5)
- Oxaloacetate [inside] + H+ [outside] + 2 Na+ [inside] <=> CO2 [inside] + Pyruvate [inside] + 2 Na+ [outside] (rxn30509)
- Acetyl-CoA + Oxaloacetate => CoA + Citrate (rxn30631, EC 2.3.3.1)
- H2O [inside] + Acetyl-CoA [outside] + Oxaloacetate [outside] <=> CoA [outside] + H+ [outside] + Citrate [outside] (rxn30641)
- 1.515 Oxaloacetate + 0.676 Glyoxalate + 0.746 L-Malate + 1.562 Citrate + 0.555 Oxalate + 1.724 cis-Aconitate <=> Organic_acids (rxn31600)
- ADP + Oxaloacetate => ATP + Pyruvate + H2CO3 (rxn33850, EC 6.4.1.1)
- L-Glutamate + Oxaloacetate <=> 2-Oxoglutarate + Mitochindrial Aspartate (rxn33947, EC 2.6.1.1)
- L-Glutamate + Oxaloacetate <=> 2-Oxoglutarate + Aspartate (rxn33948, EC 2.6.1.1)
- Oxaloacetate + 2 H+ + 2 e- <=> L-Malate (rxn41703)
- Oxaloacetate + H+ + Phosphonoacetaldehyde <=> CO2 + 2-keto-4-hydroxy-5-phosphopentanoate (rxn41724, EC 4.1.3.-)
- Oxaloacetate [inside] + H+ [inside] + 2 Na+ [inside] <=> CO2 [inside] + Pyruvate [inside] + 2 Na+ [outside] (rxn43341, EC 7.2.4.2)
- NH3 + Oxaloacetate + CPD-18035 <=> 3 H2O + Fusaric acid + ACP (rxn43918)
- Oxaloacetate + (R)-2-Hydroxyglutarate <=> 2-Oxoglutarate + D-Malate (rxn47593)
- H2O + Oxaloacetate + Propionyl-CoA <=> CoA + H+ + 2-methylcitrate (rxn54297)
- Oxaloacetate + L-Kynurenine => H2O + L-Aspartate + Kynurenate (rxn56016)
- Oxaloacetate + L-Kynurenine <=> L-Aspartate + 4-(2-Aminophenyl)-2,4-dioxobutanoate (rxn56017)
- H2O + Oxaloacetate + glycolyl-CoA <=> CoA + H+ + 1,2-dihydroxypropane-1,2,3-tricarboxylate (rxn57321)
- Oxaloacetate [inside] + 2 H+ [inside] + 2 e- [outside] <=> L-Malate [inside] (rxn59210)